Causal activity model. Organism: Saccharomyces cerevisiae S288C.

1. DNA/RNA hybrid binding, enabled by YRA1 [PMID 29954833]
   occurs in: nucleus [PMID 11979277]
   part of: transcription-coupled nucleotide-excision repair [PMID 17537816]

Gene products: YRA1

Model: Yra1p binds RNA-DNA hybrids